Utilization of starch/ maltodextrin

Organism: Bacillus subtilis 168
Source: SubtiWiki functional category

Genes and their functions:
- amyE (BSU_03040): starch degradation
   product: alpha-amylase
   EC: 3.2.1.1
   reaction: Endohydrolysis of (1->4)-alpha-D-glucosidic linkages in polysaccharides containing three or more (1->4)-alpha-linked D-glucose units (according to UniProt)
   localization: secreted (according to Swiss-Prot), extracellular (signal peptide) [PMID 18957862]
- amyX (BSU_29930): starch degradation
   product: pullulanase
   reaction: Hydrolysis of (1->6)-alpha-D-glucosidic linkages in pullulan, amylopectin and glycogen, and in the alpha- and beta-limit dextrins of amylopectin and glycogen (according to UniProt)
- glcK (BSU_24850): phosphorylation of the free glucose moiety resulting from cleavage of di-and oligosaccharides
   product: glucose kinase (D-glucose:ATP)
   EC: 2.7.1.2
   reaction: ATP + D-glucose => ADP + D-glucose 6-phosphate + H+ (according to UniProt)
   localization: cytoplasm (according to UniProt)
- maa (BSU_40850): maltose and maltodextrin utilization
   product: maltose O-acetyltransferase
   EC: 2.3.1.79
   reaction: acetyl-CoA + D-maltose => 1-O-acetylmaltose + CoA (according to UniProt)
- malL (BSU_34560): starch and maltodextrin utilization
   product: alpha-glucosidase
   EC: 3.2.1.10
   reaction: Hydrolysis of (1->6)-alpha-D-glucosidic linkages in some oligosaccharides produced from starch and glycogen by alpha-amylase, and in isomaltose (according to UniProt)
   localization: cytoplasm (according to Swiss-Prot)
- mdxE (BSU_34610): maltodextrin utilization
   product: maltodextrin ABC transporter, binding protein
   localization: cell membrane (according to UniProt)
- mdxF (BSU_34600): maltodextrin utilization
   product: maltodextrin ABC transporter, permease
   localization: cell membrane (according to UniProt)
- mdxG (BSU_34590): maltodextrin utilization
   product: maltodextrin ABC transporter, permease
   localization: cell membrane (according to UniProt)
- mdxR (BSU_34630): regulation of starch and maltodextrin utilization
   product: transcriptional activator (LacI family)
   reaction: binds to the promoter region of the mdxR-yvdF-mdxE-mdxF-mdxG-yvdJ-yvdK-malL-pgcM operon and activates transcription [PMID 36723711]
- msmX (BSU_38810): uptake of maltodextrin, melibiose (probably), and galactooligosaccharides
   product: multiple sugar ABC transporter (ATP-binding protein)
- pgcM (BSU_34550): starch and maltodextrin utilization
   product: beta-phosphoglucomutase(EC 5.4.2.6 and EC 2.7.1.41)
   EC: 5.4.2.6
   reaction: β-D-glucose 1-phosphate => β-D-glucose 6-phosphate (according to UniProt)
- yvdF (BSU_34620): starch and maltodextrin utilization
   product: glucan 1,4-alpha-maltohydrolase, neopullulanase, maltogenic amylase
   localization: on both sides of the cytoplasmic membrane and in the periplasm during vegetative growth but in the cytoplasm of prespores [PMID 19465663]

Parent categories: Metabolism > Carbon metabolism > Utilization of specific carbon sources
